Caption: Pathways of T-cell activation after allograft transplantation. After allograft transplantation, alloreactive CD8 T cells can be activated by several presentation pathways. 1. Donor DCs and other PLs migrate very quickly out of the graft into recipient SLOs and can directly activate CD8 T cells (direct pathway of antigen presentation). Many of these T cells are aberrantly activated and undergo early apoptosis, but some might escape deletion and recirculate to the graft. 2. Recipient DCs in SLOs can also capture alloantigens from the graft and promote functional activation of CD8 T cells restricted by recipient rather than donor MHC (indirect presentation pathway). 3. Donor MHC can be transferred to recipient APCs and activate alloreactive CD8 T cells. 4. Pre-existing memory T cells and effector T cells activated in SLOs by both the direct and indirect presentation pathways recirculate to the allograft where they can be silenced or contribute to rejection. 5. Naïve alloreactive CD8 T cells can be recruited and directly activated in the allograft. This pathway would only occur for liver allografts as the liver is the only organ that allows activation of naïve CD8 T cells.
Paper: The CD8 T-cell response during tolerance induction in liver transplantation. Yik Chun Wong, et al. Clin Transl Immunology. 2016 Oct;5(10):e102. PMC5099425, F1
Pathway figure: Pathways of T-cell activation after allograft transplantation
